Relations of Homo sapiens SAA4 in Comparative Toxicogenomics Database, through Pathway Commons
Gene-to-gene relations here were derived automatically, often by joining two papers through a shared chemical. They need not mean that one gene acts on the other.

SAA4 has its expression controlled by TGFB1 [PMID 30165855].
SAA4 is affected by 17beta-estradiol [PMID 20106945, 30165855]; 2,3,7,8-tetrachlorodibenzodioxine [PMID 20106945, 21632981, 28213091, 28922406]; aflatoxin B1 [PMID 19770486, 20106945, 21632981, 21641981]; benzo[a]pyrene [PMID 19770486, 20106945, 21632981, 21871943, 22316170, 26238291 and 1 more]; benzo[a]pyrene diol epoxide I [PMID 26238291]; cadmium dichloride [PMID 26314618]; copper(II) sulfate [PMID 19549813]; crocidolite asbestos [PMID 25351596]; cyclosporin A [PMID 20106945, 25562108]; dicrotophos [PMID 28302478]; formaldehyde [PMID 28937961]; hydroquinone O-beta-D-glucopyranoside [PMID 17103032]; kojic acid [PMID 16595896]; phenobarbital [PMID 19159669, 23091169]; propanal [PMID 26079696]; sodium arsenite [PMID 19822182, 29301061]; troglitazone [PMID 25572481]; urethane [PMID 28818685]; valproic acid [PMID 29501571]; zoledronic acid [PMID 24714768].